MNXR106651: (S)-1-pyrroline-5-carboxylate:NADP+ oxidoreductase

Reaction: (S)-1-pyrroline-5-carboxylate + NADP(+) + 2 H2O = H(+) + NADPH + L-glutamate
Mass and charge balanced.
Compounds:
- (S)-1-pyrroline-5-carboxylate (MNXM1105060; chebi:17388), C5H6NO2, charge -1, SMILES O=C([O-])[C@@H]1CCC=N1
- NADP(+) (MNXM5; chebi:58349), C21H25N7O17P3, charge -3, SMILES NC(=O)C1=CC=C[N+]([C@@H]2O[C@H](COP(=O)([O-])OP(=O)([O-])OC[C@H]3O[C@@H](N4C=NC5=C4N=CN=C5N)[C@H](OP(=O)([O-])[O-])[C@@H]3O)[C@@H](O)[C@H]2O)=C1
- H2O (WATER; mnx:WATER), H2O, charge 0, SMILES [H]O[H]
- H(+) (MNXM1; mnx:PROTON), H, charge 1, SMILES [H+]
- NADPH (MNXM738702; chebi:57783), C21H26N7O17P3, charge -4, SMILES NC(=O)C1=CN([C@@H]2O[C@H](COP(=O)([O-])OP(=O)([O-])OC[C@H]3O[C@@H](N4C=NC5=C4N=CN=C5N)[C@H](OP(=O)([O-])[O-])[C@@H]3O)[C@@H](O)[C@H]2O)C=CC1
- L-glutamate (MNXM741173; chebi:29985), C5H8NO4, charge -1, SMILES [NH3+][C@@H](CCC(=O)[O-])C(=O)[O-]
EC numbers: 1.2.1.88 (L-glutamate gamma-semialdehyde dehydrogenase); 1.5.1.12 (Transferred entry: 1.2.1.88)

The same reaction in each source database:
- KEGG R00708 ((S)-1-pyrroline-5-carboxylate:NADP+ oxidoreductase): (S)-1-Pyrroline-5-carboxylate + NADP+ + 2 H2O <=> L-Glutamate + NADPH + H+
- Rhea 24882: (S)-1-pyrroline-5-carboxylate + NADP(+) + 2 H2O = L-glutamate + NADPH + H(+)
- SABIO-RK 1084: 2 H2O + NADP+ + (S)-1-Pyrroline-5-carboxylate = H+ + L-Glutamate + NADPH
- ModelSEED rxn00504 ((S)-1-pyrroline-5-carboxylate:NADP+ oxidoreductase; (S)-1-pyrroline-5-carboxylate:NAD+ oxidoreductase; 1-pyrroline dehydrogenase; 1-pyrroline-5-carboxylate dehydrogenase; 1-pyrroline-5-carboxylate:NAD+ oxidoreductase; L-1-Pyrroline-5-carboxylate:NAD+ oxidoreductase; L-pyrroline-5-carboxylate-NAD+ oxidoreductase; R00708; delta1-pyrroline-5-carboxylate dehydrogenase; delta1-pyrroline-5-carboxylic acid dehydrogenase; pyrroline-5-carboxylate dehydrogenase; pyrroline-5-carboxylic acid dehydrogenase): 2 H2O + NADP + 1-Pyrroline-5-carboxylate = NADPH + L-Glutamate + H+
- ModelSEED rxn28199 (RXN-11632.m.araexp.NADP_NADPH; (S)-1-pyrroline-5-carboxylate:NAD+ oxidoreductase; (S)-1-pyrroline-5-carboxylate:NADP+ oxidoreductase; 1-pyrroline dehydrogenase; 1-pyrroline-5-carboxylate dehydrogenase; 1-pyrroline-5-carboxylate:NAD+ oxidoreductase; L-1-Pyrroline-5-carboxylate:NAD+ oxidoreductase; L-pyrroline-5-carboxylate-NAD+ oxidoreductase; delta1-pyrroline-5-carboxylate dehydrogenase; delta1-pyrroline-5-carboxylic acid dehydrogenase; pyrroline-5-carboxylate dehydrogenase; pyrroline-5-carboxylic acid dehydrogenase): 2 H2O + NADP + 1-Pyrroline-5-carboxylate = NADPH + L-Glutamate + H+
- ModelSEED rxn33563 ((S)-1-pyrroline-5-carboxylate:NADP+ oxidoreductase; (S)-1-pyrroline-5-carboxylate:NAD+ oxidoreductase; 1-pyrroline dehydrogenase; 1-pyrroline-5-carboxylate dehydrogenase; 1-pyrroline-5-carboxylate:NAD+ oxidoreductase; L-1-Pyrroline-5-carboxylate:NAD+ oxidoreductase; L-pyrroline-5-carboxylate-NAD+ oxidoreductase; delta1-pyrroline-5-carboxylate dehydrogenase; delta1-pyrroline-5-carboxylic acid dehydrogenase; pyrroline-5-carboxylate dehydrogenase; pyrroline-5-carboxylic acid dehydrogenase; rxn1509_p): 2 H2O + NADP + 1-Pyrroline-5-carboxylate = NADPH + L-Glutamate + H+
